Curated chemical-gene interactions, Comparative Toxicogenomics Database
Organism: Mus musculus

Interactions in context:
- the compound inhibits the reaction [Paraquat results in increased expression of ACTA2 protein] (PMID 33737140)
- the compound inhibits the reaction [Paraquat results in increased expression of TGFB1 protein] (PMID 33737140)
- the compound inhibits the reaction [Paraquat results in increased expression of TNF protein] (PMID 33737140)

Effects on cell and tissue processes:
- the compound inhibits the reaction [[Paraquat affects 4-hydroxyproline metabolic process] which results in increased abundance of Hydroxyproline], in Serum (PMID 33737140)
- the compound inhibits the reaction [Paraquat results in increased collagen fibril organization], in Lung (PMID 33737140)
- the compound inhibits the reaction [Paraquat results in increased inflammatory response], in Lung (PMID 33737140)
- the compound inhibits the reaction [Ethanol promotes the reaction [TNF protein results in increased positive regulation of necroptotic process]], in Hepatocytes, Cells, Cultured (PMID 24946281)

Compound: tricarbonylchloro(glycinato)ruthenium(II) (MeSH C476530)
